Drug: Brilacidin tetrahydrochloride (USAN)
KEGG drug D10415

## Properties
* Formula: C40H50F6N14O6. 4HCl
* Exact mass: 1080.3009
* Mol weight: 1082.74

## Efficacy
* Antibacterial

## Comment
* Chemical structure group: DG01427

## Cross-references
* CAS: 1224095-99-1
* PubChem: 172232508
